undecanoic acid
Solenopsis invicta, Comparative Toxicogenomics Database, MeSH C016173

Undecanoic acid results in increased activity of protein:
- HSTRPA (PMID 29445768)

Interactions in context:
- [undecanoic acid results in increased activity of HSTRPA protein] which results in increased uptake of Calcium (PMID 29445768)
